EC 1.14.13.246: 4beta-methylsterol monooxygenase (BRENDA)
Reaction: a 3beta-hydroxy-4,4-dimethylsteroid + 3 NADH + 3 H+ + 3 O2 = a 3beta-hydroxy-4alpha-methylsteroid-4beta-carboxylate + 3 NAD+ + 4 H2O
Class: Oxidoreductases > Acting on paired donors, with incorporation or reduction of molecular oxygen > With NADH or NADPH as one donor, and incorporation of one atom of oxygen into the other donor
Synonyms: SdmA
MetaCyc pathways: sterol biosynthesis (methylotrophs)

Protein in Methylococcus capsulatus: studied in [Lee 2018]
Natural substrates and products in Methylococcus capsulatus: a 3beta-hydroxy-4,4-dimethylsteroid + 3 NADH + 3 H+ + 3 O2 -> a 3beta-hydroxy-4alpha-methylsteroid-4beta-carboxylate + 3 NAD+ + 4 H2O [Lee 2018]
Substrates and products in Methylococcus capsulatus: 4beta-28-hydroxylanosterol + NADH + H+ + O2 -> 4beta-28-oxolanosterol + NAD+ + 2 H2O [Lee 2018]; 4beta-28-oxolanosterol + NADH + H+ + O2 -> 4beta3beta-hydroxylanosta-8,24-dien-28-oic acid + NAD+ + H2O [Lee 2018]; lanosterol + NADH + H+ + O2 -> 4beta-28-hydroxylanosterol + 4alpha-28-hydroxylanosterol + NAD+ + H2O [Lee 2018]
Cofactors in Methylococcus capsulatus: NADH [Lee 2018]
Function in Methylococcus capsulatus: metabolism (the enzyme participates in sterol C-4 demethylation) [Lee 2018]
Names used in Methylococcus capsulatus: SdmA [Lee 2018]

Protein in Methylococcus capsulatus Texas H156DRAFT2756-2755: studied in [Lee 2018]
Natural substrates and products in Methylococcus capsulatus Texas H156DRAFT2756-2755: a 3beta-hydroxy-4,4-dimethylsteroid + 3 NADH + 3 H+ + 3 O2 -> a 3beta-hydroxy-4alpha-methylsteroid-4beta-carboxylate + 3 NAD+ + 4 H2O [Lee 2018]
Substrates and products in Methylococcus capsulatus Texas H156DRAFT2756-2755: 4beta-28-hydroxylanosterol + NADH + H+ + O2 -> 4beta-28-oxolanosterol + NAD+ + 2 H2O [Lee 2018]; 4beta-28-oxolanosterol + NADH + H+ + O2 -> 4beta3beta-hydroxylanosta-8,24-dien-28-oic acid + NAD+ + H2O [Lee 2018]

References:
[Lee 2018] Lee, A.; Banta, A.; Wei, J.; Kiemle, D.; Feng, J.; Giner, J.; Welander, P. C-4 sterol demethylation enzymes distinguish bacterial and eukaryotic sterol synthesis (2018), Proc. Natl. Acad. Sci. USA, 115, 5884-5889 .